Reaction: succinate semialdehyde (MNXM172) + NADP(+) (MNXM5) = succinate (MNXM25) + NADPH (MNXM738702)
Not balanced or not checked.

The same reaction in each source database:
- ModelSEED: NADP + 4-Oxobutanoate = NADPH + Succinate

Names: SUCCSEMIALDDEHYDROG-RXN; reac_1327

Source identifiers: ModelSEED rxn31082
MetaNetX MNXR179634
